2,4,5-Trichlorophenoxyacetic Acid
Rattus norvegicus, Comparative Toxicogenomics Database, MeSH D015085

2,4,5-Trichlorophenoxyacetic Acid binds to protein:
- Ar (PMID 14565775)
